Sterol 3-beta-D-glucoside (cpd02285) in ModelSEED biochemistry

formula C23H38O6, charge 0, mass 410.0; SMILES OC[C@H]1O[C@@H](O[C@H]2CCC3C(CCC4C5CCCC5CCC34)C2)[C@H](O)[C@@H](O)[C@@H]1O; InChIKey XJOFOZUEVJESOR-BOKRIMDLSA-N

KEGG C03641

Formed in:
- UDP-glucose + Sterol <=> UDP + H+ + Sterol 3-beta-D-glucoside (rxn01525, EC 2.4.1.173)
- UDP-glucose + 3beta-Hydroxysterol <=> UDP + H+ + Sterol 3-beta-D-glucoside (rxn15301, EC 2.4.1.173)